FMN regulon
Dorea formicigenerans ATCC 27755, RegPrecise 3

Biological process: Riboflavin biosynthesis
Effector: Flavin mononucleotide
Regulator family: RF00050
Regulog: FMN - Clostridia-3
Regulator type: RNA regulatory element
Size: 5 genes in 2 operons
Method: comparative genomics reconstruction; positions are relative to the first gene's start codon

Regulated operons:
- ribU. Element: AGAGATTCTTCGGGG... at -348 (score 119.8). Genes: ribU (DORFOR_03135): Substrate-specific component RibU of riboflavin ECF transporter.
- ribD-ribE-ribBA-ribH. Element: GAAATCTTCAGGGCA... at -288 (score 113). Genes: ribD (DORFOR_00288): Diaminohydroxyphosphoribosylaminopyrimidine deaminase (EC 3.5.4.26) / 5-amino-6-(5-phosphoribosylamino)uracil reductase (EC 1.1.1.193); ribE (DORFOR_00289): Riboflavin synthase alpha chain (EC 2.5.1.9); ribBA (DORFOR_00290): 3,4-dihydroxy-2-butanone 4-phosphate synthase / GTP cyclohydrolase II (EC 3.5.4.25); ribH (DORFOR_00291): 6,7-dimethyl-8-ribityllumazine synthase (EC 2.5.1.9).
